One subsystem of iCN718, a genome-scale metabolic model of Acinetobacter baumannii AYE: 1 reaction.

1. Putrescine transport via ABC system, EC 3.6.3.31
   ATP C10H12N5O13P3 [cytosol] + H2O [cytosol] + Putrescine [extracellular space] => ADP C10H12N5O10P2 [cytosol] + H+ [cytosol] + Phosphate [cytosol] + Putrescine [cytosol]

Subsystem: PTRC transport